Reaction: 2-demethylmenaquinone-6 (MNXM17203) + H(+) (MNXM1) + NADPH (MNXM738702) = NADP(+) (MNXM5) + 2-demethylmenaquinol-6 (MNXM8527)
Mass and charge balanced.

The same reaction in each source database:
- ModelSEED: NADPH + H+ + DMK-6 = NADP + DMKH2-6

Names: quinone reductase; DT-diaphorase; NAD(P)H dehydrogenase; NAD(P)H dehydrogenase (quinone); NAD(P)H menadione reductase; NAD(P)H-quinone dehydrogenase; NAD(P)H-quinone oxidoreductase; NAD(P)H2 dehydrogenase (quinone); NAD(P)H: (quinone-acceptor)oxidoreductase; NAD(P)H: menadione oxidoreductase; NAD(P)H:(quinone-acceptor) oxidoreductase; NAD(P)H:quinone oxidoreductase; NADH-menadione reductase; NQO1; NQOR-RXN.c.metaexp.CPD-12116_CPD-9732_NADP_NADPH; QR1; dehydrogenase, reduced nicotinamide adenine dinucleotide (phosphate, quinone); diaphorase; flavoprotein NAD(P)H-quinone reductase; menadione oxidoreductase; menadione reductase; naphthoquinone reductase; p-benzoquinone reductase; phylloquinone reductase; reduced NAD(P)H dehydrogenase; reduced nicotinamide-adenine dinucleotide (phosphate) dehydrogenase; viologen accepting pyridine nucleotide oxidoreductase; vitamin K reductase; vitamin-K reductase; NQOR-RXN.d.metaexp.CPD-12116_CPD-9732_NADP_NADPH
EC numbers: 1.6.5.2 (NAD(P)H dehydrogenase (quinone))
Source identifiers: ModelSEED rxn36796, ModelSEED rxn36872
MetaNetX MNXR182036
